(S)-allantoin degradation in Shigella boydii serotype 18 (strain CDC 3083-94 / BS512)

Class: Nitrogen metabolism

Member: Ureidoglycolate lyase, gene allA (SbBS512_E0439), UniProt B2TTA4, EC 4.3.2.3
  (S)-ureidoglycolate = urea + glyoxylate [RHEA:11304]
  Cofactors: Ni(2+)
  Function: Catalyzes the catabolism of the allantoin degradation intermediate (S)-ureidoglycolate, generating urea and glyoxylate. Involved in the anaerobic utilization of allantoin as sole nitrogen source. Reinforces the induction of genes involved in the degradation of allantoin and glyoxylate by producing glyoxylate.
  Evidence for the pathway: by sequence model
